Ortholog: mitogen-activated protein kinase kinase 3
KEGG ortholog K20607
Symbol: MKK3
EC: 2.7.12.2

[Pathways]
MAPK signaling pathway - plant (map04016)
Fluid shear stress and atherosclerosis (map05418)

[Functional classification]
KEGG Orthology (KO) > Brite Hierarchies > Protein families: metabolism > Protein kinases
Enzymes > 2. Transferases > 2.7  Transferring phosphorus-containing groups > 2.7.12  Dual-specificity kinases (those acting on Ser/Thr and Tyr residues) > 2.7.12.2  mitogen-activated protein kinase kinase
Protein kinases > Serine/threonine kinases: STE group > STE7 family

[Genes in model organisms]
Arabidopsis thaliana (thale cress): MKK3
Oryza sativa japonica (Japanese rice): 9267453

[Cross-references]
GO: 0004708

[References]
Ichimura K et al. Molecular cloning and characterization of three cDNAs encoding putative mitogen-activated protein kinase kinases (MAPKKs) in Arabidopsis thaliana. DNA Res 5:341-8 (1998) doi:10.1093/dnares/5.6.341
